Pathway: peptidoglycan recycling
Organism: Sulfurovum sp. (strain NBC37-1)

Class: Cell wall biogenesis

Member: Anhydro-N-acetylmuramic acid kinase, gene anmK (SUN_1241), UniProt A6Q9N6, EC 2.7.1.170
  1,6-anhydro-N-acetyl-beta-muramate + ATP + H2O = N-acetyl-D-muramate 6-phosphate + ADP + H(+) [RHEA:24952]
  Evidence for the pathway: by sequence model
